Reaction: CO2 + 1-(9Z)-octadecenoyl-2-(9Z,12Z)-octadecadienoyl-sn-glycero-3-phosphoethanolamine = H(+) + 1-(9Z-octadecenoyl)-2-(9Z,12Z-octadienoyl)-sn-glycero-3-phospho-L-serine
Mass and charge balanced.
Compounds:
- CO2 (MNXM13; chebi:16526), CO2, charge 0, SMILES O=C=O
- 1-(9Z)-octadecenoyl-2-(9Z,12Z)-octadecadienoyl-sn-glycero-3-phosphoethanolamine (MNXM32553; chebi:74977), C41H76NO8P, charge 0, SMILES CCCCC/C=C\C/C=C\CCCCCCCC(=O)O[C@H](COC(=O)CCCCCCC/C=C\CCCCCCCC)COP(=O)([O-])OCC[NH3+]
- H(+) (MNXM1; mnx:PROTON), H, charge 1, SMILES [H+]
- 1-(9Z-octadecenoyl)-2-(9Z,12Z-octadienoyl)-sn-glycero-3-phospho-L-serine (MNXM78802; chebi:74892), C42H75NO10P, charge -1, SMILES CCCCC/C=C\C/C=C\CCCCCCCC(=O)O[C@H](COC(=O)CCCCCCC/C=C\CCCCCCCC)COP(=O)([O-])OC[C@H]([NH3+])C(=O)[O-]

The same reaction in each source database:
- ModelSEED: H+ + 1-(9Z-octadecenoyl)-2-(9Z,12Z-octadecadienoyl)-sn-glycero-3-phosphoserine = CO2 + 1-(9Z-octadecenoyl)-2-(9Z,12Z-octadecadienoyl)-sn-glycero-3-phosphoethanolamine

Names: phosphatidylserine decarboxylase; PHOSPHASERDECARB-RXN.c.metaexp.CPD-8293_CPD-8338; PS decarboxylase; phosphatidyl-L-serine carboxy-lyase; phosphatidyl-L-serine carboxy-lyase (phosphatidylethanolamine-forming); PHOSPHASERDECARB-RXN.m.metaexp.CPD-8293_CPD-8338
EC numbers: 4.1.1.65 (phosphatidylserine decarboxylase)
Source identifiers: ModelSEED rxn36967, ModelSEED rxn36990
MetaNetX MNXR182101
